Ortholog: gliding motility-associatede transport system auxiliary component
KEGG ortholog K25153
Symbol: gldG

Functional classification:
  KEGG Orthology (KO) > Brite Hierarchies > Protein families: signaling and cellular processes > Transporters
  Transporters > ABC transporters, prokaryotic type > ABC-2 type and other transporters > Gliding motility-associated transporter

Genes in model organisms:
  Pseudomonas aeruginosa PAO1: PA3670, PA4039
  Synechocystis sp. PCC 6803: slr2105

Cross-references:
  COG: COG3225
  TC: 3.A.1.132

References:
  Agarwal S et al. Cloning and characterization of the Flavobacterium johnsoniae (Cytophaga johnsonae) gliding motility gene, gldA. Proc Natl Acad Sci U S A 94:12139-44 (1997) PMID:9342376
